Curated chemical-gene interactions, Comparative Toxicogenomics Database
Organism: Rattus norvegicus

The compound results in increased expression of mRNA:
- Abca1 (PMID 21554872)

Interactions in context:
- GW 6471 inhibits the reaction [the compound results in increased expression of ABCA1 mRNA] (PMID 21554872)
- ABCC2 protein binds to and results in increased uptake of the compound analog (PMID 23562342)
- the compound analog inhibits the reaction [ABCC2 protein binds to and results in increased uptake of 5(6)-carboxy-2',7'-dichlorofluorescein] (PMID 23562342)

Compound: pitavastatin (MeSH C108475)
